Ortholog: Enterovirus protein 3A
KEGG ortholog K25296

[Pathways]
- Viral genome structure (map03230)
- Viral replication (map03240)
- Virion - Enterovirus (map03263)
